POLR2E (Homo sapiens): relations recorded in Comparative Toxicogenomics Database
This database curates links between chemicals and genes. Its gene-to-gene pairs are inferred by rule, often only because both genes are linked to the same chemical, so the cited papers may not show a direct effect.

POLR2E is affected by 1-nitropyrene [PMID 19041380]; 2,2',4,4'-Tetrabromodiphenyl ether [PMID 31675489]; 2,4,6-tribromophenol [PMID 31675489]; 2,4-dibromophenyl 2,4,6-tribromophenyl ether [PMID 31675489]; 3,3',5,5'-tetrabromobisphenol A [PMID 31675489]; Arsenic Trioxide [PMID 25419056]; Lactic Acid [PMID 30851411]; N(alpha)-methyl-L-tryptophan [PMID 31054353]; T-2 toxin [PMID 34581912]; benzo[a]pyrene [PMID 33278487]; bisphenol A [PMID 25181051, 30903817, 31675489, 33376534, 37567409]; butanal [PMID 26079696]; carmustine [PMID 15980968]; cobalt dichloride [PMID 19376846]; coumestrol [PMID 19167446]; cyclosporin A [PMID 20106945, 25562108]; decabromodiphenyl ether [PMID 31675489]; deguelin [PMID 33512557]; ivermectin [PMID 32959892]; oxaliplatin [PMID 17762391]; paracetamol [PMID 22230336]; rotenone [PMID 33512557]; sodium arsenate [PMID 12727804]; sodium arsenite [PMID 12727804, 33939924, 34032870]; tert-butyl hydroperoxide [PMID 15336504].
POLR2E is in a complex with CAPRIN1.